C5-Branched dibasic acid metabolism

ModelSEED model template for Gram-negative bacteria, version 7. Each reaction is followed by the functional roles that bring it into a model.

L-threo-3-Methylaspartate <=> L-Glutamate (rxn00195; conditional)
  requires: Methylaspartate mutase, E subunit (EC 5.4.99.1) AND Methylaspartate mutase, S subunit (EC 5.4.99.1)
2-Oxoglutarate + L-threo-3-Methylaspartate <=> L-Glutamate + Methyloxaloacetate (rxn02976; gapfilling)
CO2 + 2-Oxobutyrate <=> H+ + Methyloxaloacetate (rxn00736; conditional)
S-Citramalate <=> Pyruvate + Acetate (rxn00234; conditional)
Acetyl-CoA + H+ + S-Citramalate <=> Acetate + L-Citramalyl-CoA (rxn02257; conditional)
L-Citramalyl-CoA <=> H2O + Itaconyl-CoA (rxn01805; conditional)
ATP + CoA + H+ + Itaconate => ADP + Phosphate + Itaconyl-CoA (rxn01731; conditional)
H+ + Succinyl-CoA + Itaconate <=> Succinate + Itaconyl-CoA (rxn01734; conditional)
CoA + H+ + 2-Hydroxyglutarate <=> H2O + Glyoxalate + Propionyl-CoA (rxn00680; conditional)
H+ + cis-Aconitate => CO2 + Itaconate (rxn01605; conditional)
H+ + Succinyl-CoA + S-Citramalate <=> Succinate + L-Citramalyl-CoA (rxn02258; conditional)
S-Citramalate <=> H2O + Mesaconate (rxn02622; conditional)
H2O + Mesaconate <=> L-threo-3-Methylmalate (rxn02623; gapfilling)
CoA + 2 H+ + Mesaconate <=> H2O + Mesaconyl-CoA (rxn02624; gapfilling)
L-threo-3-Methylaspartate <=> NH3 + Mesaconate (rxn02625; conditional)
  requires: methylaspartate ammonia-lyase (EC 4.3.1.2) AND methylaspartate ammonia-lyase
H2O + Citraconate <=> D-threo-3-Methylmalate (rxn02750; gapfilling)
ATP + NH3 + 4-Methylene-L-glutamate => PPi + AMP + 2 H+ + 4-Methylene-L-glutamine (rxn01956; conditional)
H2O + 4-Methylene-L-glutamine <=> NH3 + 4-Methylene-L-glutamate (rxn01957; conditional)